EC 4.3.1.19, threonine ammonia-lyase (SABIO-RK enzyme)
Other names: L-threonine ammonia-lyase (2-oxobutanoate-forming); threonine deaminase; L-serine dehydratase; serine deaminase; L-threonine dehydratase; threonine dehydrase; L-threonine deaminase; threonine dehydratase; L-threonine hydro-lyase (deaminating); L-threonine ammonia-lyase
Class: Lyases > Carbon-nitrogen lyases > Ammonia-lyases

Reactions measured:
- L-Serine <-> Pyruvate + NH3
- L-Threonine <-> NH3 + 2-Oxobutyrate
- alpha-Amino acid <-> NH3 + 2-Oxo acid